Organism: Pseudomonas aeruginosa PAO1
Location: Cytoplasmic Membrane
General function: metal ion transport, transmembrane transport
Specific function: metal ion transmembrane transporter activity

Gene Ontology:
Component: membrane
Function: metal ion transmembrane transporter activity
Process: metal ion transport; transmembrane transport

Protein: hypothetical protein (PA1873)